Polyamine biosynthetic pathway in Leishmania parasites
Putrescine Depletion in Leishmania donovani Parasites Causes Immediate Proliferation Arrest Followed by an Apoptosis-like Cell Death. Julia Johnston, et al. Pathogens. 2025 Feb;14(2). PMC11858418, F1

Polyamine biosynthetic pathway in Leishmania parasites. The polyamine biosynthetic pathway in Leishmania is depicted with gray arrows. This pathway illustrates the sequential conversion of arginine to ornithine, putrescine, and spermidine, catalyzed by arginase (ARG), ornithine decarboxylase (ODC), and spermidine synthase (SPDSYN), respectively. S-adenosylmethionine decarboxylase (ADOMETDC) generates decarboxylated S-adenosylmethionine, which serves as the aminopropyl donor for spermidine synthesis. The two polyamines produced in Leishmania, putrescine and spermidine, are shown in uppercase. Unique to trypanosomatids is the reversible formation of trypanothione, catalyzed by the bidirectional enzyme trypanothione synthetase/amidase (TRYS) in Leishmania. The modification and activation of eukaryotic translation initiation factor 5A (eIF5A) by deoxyhypusine synthase (DHS) and deoxyhypusine hydroxylase (DOHH) occur in both Leishmania parasites and the human host. White arrows indicate the spermine synthase (SPMSYN) reaction and the simplified back-conversion pathway that is present in the mammalian host but absent in Leishmania

Possible Homo sapiens genes, matched automatically to the figure's text: AMD1, DOHH, DHPS, PIEZO1, EIF5A, EIF5, EIF5AL1, ABL2, RERE, ODC1, SLC25A21
